5 reactions in ModelSEED biochemistry, ordered through shared intermediates.

1. 2-trans,6-trans-farnesyl-diphosphate diphosphate-lyase [(-)-Germacrene D-forming] (rxn07463): Farnesyldiphosphate => PPi + (-)-Germacrene D. EC 4.2.3.75
2. 2-trans,6-trans-farnesyl-diphosphate diphosphate-lyase (germacrene-A-forming) (rxn07464): Farnesyldiphosphate => PPi + (+)-Germacrene A. EC 4.2.3.23
3. (2E,6E)-Farnesyl-diphosphate diphosphate-lyase (germacrene-B-forming) (rxn12186): Farnesyldiphosphate => PPi + Germacrene B. EC 4.2.3.71
4. (2E,6E)-farnesyl-diphosphate diphosphate-lyase [(+)-germacrene-D-forming] (rxn16402): Farnesyldiphosphate => PPi + (+)-Germacrene D. EC 4.2.3.77
5. (2E,6E)-farnesyl-diphosphate diphosphate-lyase (germacrene-C-forming) (rxn16466): Farnesyldiphosphate => PPi + Germacrene C. EC 4.2.3.60

These steps belong to the MetaCyc pathway germacrene biosynthesis.
Classes: Sesquiterpenoid Biosynthesis; Terpenoid Biosynthesis; Secondary Metabolite Biosynthesis